A lipid-related gene of Saccharomyces cerevisiae S288c (LIPID MAPS Proteome Database).

EC Number: 3.1.3.16;
Catalytic Activity: [a protein]-serine/threonine phosphate + H(2)O = [a protein]-serine/threonine + phosphate.
Cofactor: Name=Mg(2+); Xref=ChEBI:CHEBI:18420; Evidence={ECO:0000250}; Name=Mn(2+); Xref=ChEBI:CHEBI:29035; Evidence={ECO:0000250}; Note=Binds 2 magnesium or manganese ions per subunit. {ECO:0000250};
Cofactor: Name=Mg(2+); Xref=ChEBI:CHEBI:18420; Evidence= ; Name=Mn(2+); Xref=ChEBI:CHEBI:29035; Evidence= ; Note=Binds 2 magnesium or manganese ions per subunit. ;
Function: Responsible, together with PTC2, for the dephosphorylation of the cyclin-dependent protein kinase CDC28
Function: Responsible, together with PTC2, for the dephosphorylation of the cyclin-dependent protein kinase CDC28. {ECO:0000269 PubMed:10580002}.
Similarity: Belongs to the PP2C family
Similarity: Belongs to the PP2C family. {ECO:0000305}.
Subcellular Location: Cytoplasm {ECO:0000269 PubMed:14562095}. Nucleus {ECO:0000269 PubMed:14562095}.
Subcellular Location: Cytoplasm . Nucleus .
GO function: metal ion binding (IEA); protein serine/threonine phosphatase activity (IDA)
GO process: inactivation of MAPK activity involved in osmosensory signaling pathway (IGI); protein dephosphorylation (IDA); regulation of cyclin-dependent protein serine/threonine kinase activity (IMP)
GO component: cytoplasm (IEA); nucleus (IEA)
Domains: Protein phosphatase 2C; Protein phosphatase 2C (PP2C)-like domain; Protein phosphatase 2C, manganese/magnesium aspartate binding site

Together, these records describe PTC3, type 2C protein phosphatase PTC3 (Saccharomyces cerevisiae S288c).